4-hydroxysphinganine ceramide fatty acyl 2-hydroxylase
Rhea reaction RHEA:46520

Enzyme classification: EC 1.14.18.6, 4-hydroxysphinganine ceramide fatty acyl 2-hydroxylase
Equation: an N-(1,2 saturated acyl)-(4R)-hydroxysphinganine + 2 Fe(II)-[cytochrome b5] + O2 + 2 H(+) = an N-(2R-hydroxyacyl)-4R-hydroxysphinganine + 2 Fe(III)-[cytochrome b5] + H2O
Left side:
- an N-(1,2 saturated acyl)-(4R)-hydroxysphinganine [N-(1,2-saturated acyl)phytosphingosine]: CHEBI:86275; formula C20H40NO4R, charge 0; SMILES *CC(=O)N[C@@H](CO)[C@H](O)[C@H](O)CCCCCCCCCCCCCC
- O2 [dioxygen]: CHEBI:15379; formula O2, charge 0; SMILES O=O
- 2 x Fe(II)-[cytochrome b5]: GENERIC:10438; reactive part Fe(2+) (CHEBI:29033)
- 2 x H(+) [hydron]: CHEBI:15378; formula H, charge 1; SMILES [H+]
Right side:
- an N-(2R-hydroxyacyl)-4R-hydroxysphinganine [N-[(R)-2-hydroxyacyl]phytosphingosine]: CHEBI:86274; formula C20H40NO5R, charge 0; SMILES *[C@@H](O)C(=O)N[C@@H](CO)[C@H](O)[C@H](O)CCCCCCCCCCCCCC
- H2O [water]: CHEBI:15377; formula H2O, charge 0; SMILES O
- 2 x Fe(III)-[cytochrome b5]: GENERIC:10439; reactive part Fe(3+) (CHEBI:29034)
Reaction SMILES (left to right): *CC(=O)N[C@@H](CO)[C@H](O)[C@H](O)CCCCCCCCCCCCCC.[Fe+2].[Fe+2].O=O.[H+].[H+]>>*[C@@H](O)C(=O)N[C@@H](CO)[C@H](O)[C@H](O)CCCCCCCCCCCCCC.[Fe+3].[Fe+3].[H]O[H]
Status: approved, chemically balanced.
Gene Ontology function: GO:0120521 4-hydroxysphinganine ceramide fatty acyl 2-hydroxylase activity
Cross-references: MetaCyc RXN3O-4042
General form of 1 reaction(s):
- an N-(1,2 saturated very-long-chain fatty acyl)-(R)-4-hydroxysphingoid base + 2 Fe(II)-[cytochrome b5] + O2 + 2 H(+) = an N-(2R-hydroxy-very-long-chain fatty acyl)-(R)-4-hydroxysphingoid base + 2 Fe(III)-[cytochrome b5] + H2O (RHEA:64532)

Enzymes curated in Swiss-Prot (1 proteins, 1 organisms):
- Saccharomyces cerevisiae (strain ATCC 204508 / S288c) (Baker's yeast): SCS7, Ceramide very long chain fatty acid hydroxylase SCS7 (Q03529; curator inference; PMID:26977056, PMID:9368039)

Literature: PMID:15337768, PMID:15658937, PMID:9559540, PMID:9353282, PMID:22517924
